SynGO synapse annotation of Rpl36
Organism: Mus musculus
Type: Gene Ontology causal activity model
Rationale: 14/5/2018 Pim rule: NAS_CPLX_2 rationale: Polyribosomes are present in dendritic spines (PMID:12165474, electron microscopy). The ribosome is the central holoenzyme in the process of "translation (GO:0006412)". RL36 is a generally accepted constituent of the ribosome that together with other ribosomal subunits contributes to the intrinsic activity of the ribosomal complex.. No functions of RL36 are known independent from the ribosomal complex. Inference to term "translation (GO:0006412)" occurs_in "postsynapse (GO:0098794:)" is trivial. C_ref CC: PMID:12165474 (dendritic spine head) P_inf CC: SynGO ID #630 P_inf CC additional: - Bayes et al.(2012), PMID:23071613, TableS1, prep:psd - Distler et al.(2014), PMID:25211037, Table S1, prep:synapse Complex membership: RL36 protein is a fixed member of the 60S ribosomal subunit complex. - Shown in crystal structure (PMID:28138070, see Fig.1, name: el36) - GO annotations to "structural constituent of ribosome (GO:0003735)" (ISO and IEA). Experimental description: Briefly adult mouse brains (2-16 months, 20 animals, 10 g wet weight) were homogenized ... p. 915
Gene products: Rpl36

Annotated activities:
1. activity of Rpl36 [PMID 16452087]
   part of: translation at postsynapse [PMID 16452087]